NHLRC4 (Homo sapiens): relations recorded in Comparative Toxicogenomics Database

NHLRC4 is affected by S-(1,2-dichlorovinyl)-L-cysteine [PMID 35811015]; benzo[a]pyrene [PMID 27901495]; cyclosporin A [PMID 27989131]; dicrotophos [PMID 28302478]; enniatin [PMID 36016515]; iron dichloride [PMID 35984750]; lipopolysaccharide [PMID 35811015]; valproic acid [PMID 29154799].